Pathway figure: Ingenuity Pathway network showing significant pathways (P-value ≤0.05) enriched by VvInt correlated transcripts
Paper: A molecular morphometric approach to diabetic kidney disease can link structure to function and outcome. Viji Nair, et al. Kidney Int. ;93(2):439-449. PMC5794609, F4

Caption: Ingenuity Pathway network showing significant pathways (P-value ≤0.05) enriched by VvInt correlated transcripts. Pathways are connected by 1 or more shared genes. The network displays two principal domains driven by negatively correlated (left) and positively correlated (right) transcripts. The nodes (pathways) are connected by (edges) genes shared between them
